# Nuclear factor erythroid 2-related factor 2 (NFE2L2) (Nuclear factor erythroid 2-related factor 2, NFE2L2, UniProt Q16236)

Organism: Homo sapiens

## Reactions it takes part in
Nuclear factor erythroid 2-related factor 2 (NFE2L2) => Major prion protein (PRNP)

## Function
Transcription activator that binds to antioxidant response (ARE) elements in the promoter regions of target genes. Important for the coordinated up-regulation of genes in response to oxidative stress. May be involved in the transcriptional activation of genes of the beta-globin cluster by mediating enhancer activity of hypersensitive site 2 of the beta-globin locus control region.